Pathway figure: Pentose–phosphate pathway (PPP) is an important contributor to glucose consumption in neurons
Paper: Underestimation of the pentose–phosphate pathway in intact primary neurons as revealed by metabolic flux analysis. Patricia Rodriguez-Rodriguez, et al. J Cereb Blood Flow Metab. 2013 Dec;33(12):1843-1845. PMC3851909, F2

Caption: Pentose–phosphate pathway (PPP) is an important contributor to glucose consumption in neurons. Schematic representation of the main conclusion of this work, highlighting the critical contribution of phosphoglucose isomerase (PGI)–which converts PPP-derived F6P into glucose-6-phosphate (G6P)–to fueling PPP at the expense of G6P consumption through glycolysis. 6-Phosphofructo-1-kinase (PFK1), which converts fructose-6-phosphate (F6P) into fructose-1,6-bisphosphate (F16BP), is a ‘bottleneck' in neurons due to the low levels of fructose-2,6-bisphosphate (a positive effector of PFK1); this facilitates F6P conversion into G6P. Stoichiometry has been omitted for clarity, and dotted lines represent multiple reactions. GAP, glyceraldehyde-3-phosphate; PYR, pyruvate; R5P, ribulose-5-phosphate.
